Kinetic measurements of one enzymatic reaction
Pseudomonas mevalonii: hydroxymethylglutaryl-CoA reductase (EC 1.1.1.88), mvaA (P13702). Source: Pseudomonas mevalonii 3-hydroxy-3-methylglutaryl-CoA reductase. Characterization and chemical modification (PMID 2681185).
  - reverse direction; rate law Michaelis-Menten; recombinant; pH 8.1, 37 °C; Vmax 2.783e-05 ± 3.333e-07 mol s^-1 g^-1, Km(Mevaldate) 0.036 ± 0.004 M, concentration(Mevaldate) 0 to 0.005 M, concentration(NADH) 0.00048 M
  - reverse direction; activated by Coenzyme A; rate law Michaelis-Menten; recombinant; pH 8.1, 37 °C; Km(Mevaldate) 0.00291 ± 0.00043 M, Vmax 7.033e-05 ± 3.5e-06 mol s^-1 g^-1, Activation constant(Coenzyme A) 0.00016 ± 2e-06 M, concentration(NADH) 0.00048 M, concentration(Mevaldate) 0 to 0.005 M, concentration(Coenzyme A) 0.001 M
  - reverse direction; activated by Coenzyme A; rate law Michaelis-Menten; recombinant; pH 8.1, 37 °C; Km(NADH) 3e-05 ± 1e-06 M, concentration(NADH) 0 to 0.00048 M, Activation constant(Coenzyme A) 0.00016 ± 2e-06 M, concentration(Coenzyme A) 0.001 M, concentration(Mevaldate) 0.005 M, Vmax 7.033e-05 ± 3.5e-06 mol s^-1 g^-1
Sus scrofa: mevaldate reductase (EC 1.1.1.32). Source: Reduction of mevaldic acid to mevalonic acid by a partially purified enzyme from liver (PMID 13747804).
  - reverse direction; tissue liver; rate law Michaelis-Menten; pH 6, 25 °C; concentration(NADH) 0 to 0.0004 M, Km(NADH) 3e-06 M, concentration(Mevaldate) 0.007 M
  - reverse direction; tissue liver; rate law Michaelis-Menten; pH 6, 25 °C; Km(Mevaldate) 0.004 M, concentration(NADH) 0.004 M

Reaction: NAD+ + (R)-Mevalonate <-> NADH + H+ + Mevaldate (SABIO-RK)